Curated chemical-gene interactions, Comparative Toxicogenomics Database
Organism: Mus musculus

The compound results in decreased activity of protein:
- Alpl (PMID 27466191)

Interactions in context:
- ALPL gene mutant form results in increased susceptibility to the compound (PMID 27466191)
- [ALPL gene mutant form results in increased susceptibility to the compound] which results in increased expression of FOS mRNA (PMID 27466191)
- the compound inhibits the reaction [Cyclophosphamide results in decreased expression of ATG5 protein] (PMID 32151603)
- the compound inhibits the reaction [Cyclophosphamide results in decreased expression of ATG7 protein] (PMID 32151603)
- the compound inhibits the reaction [Cyclophosphamide results in decreased expression of BECN1 protein] (PMID 32151603)
- the compound inhibits the reaction [Cyclophosphamide results in decreased expression of CLDN1 protein] (PMID 32151603)
- the compound inhibits the reaction [Cyclophosphamide results in decreased expression of FOXP3 protein] (PMID 32151603)
- the compound inhibits the reaction [Cyclophosphamide results in decreased expression of GATA3 protein] (PMID 32151603)
- the compound inhibits the reaction [Cyclophosphamide results in decreased expression of IFNG mRNA] (PMID 32151603)
- the compound inhibits the reaction [Cyclophosphamide results in decreased secretion of IFNG protein] (PMID 23395935)
- the compound inhibits the reaction [Cyclophosphamide results in decreased secretion of IL15 protein] (PMID 23395935)
- the compound inhibits the reaction [Cyclophosphamide results in decreased expression of IL17A protein] (PMID 32151603)
- the compound inhibits the reaction [Cyclophosphamide results in decreased expression of IL1B protein] (PMID 32151603)
- the compound inhibits the reaction [Cyclophosphamide results in decreased expression of IL2 mRNA] (PMID 32151603)
- the compound inhibits the reaction [Cyclophosphamide results in decreased secretion of IL2 protein] (PMID 23395935)
- the compound inhibits the reaction [Cyclophosphamide results in decreased expression of IL21 protein] (PMID 32151603)
- the compound inhibits the reaction [Cyclophosphamide results in decreased expression of IL23A protein] (PMID 32151603)
- the compound inhibits the reaction [Cyclophosphamide results in decreased secretion of IL23A protein] (PMID 23395935)
- the compound inhibits the reaction [Cyclophosphamide results in decreased expression of IL4 protein] (PMID 32151603)
- the compound inhibits the reaction [Cyclophosphamide results in decreased secretion of IL6 protein] (PMID 23395935)
- the compound inhibits the reaction [Cyclophosphamide results in decreased expression of RORC protein] (PMID 32151603)
- the compound inhibits the reaction [Cyclophosphamide results in decreased expression of TBX21 protein] (PMID 32151603)
- the compound inhibits the reaction [Cyclophosphamide results in decreased expression of TGFB3 protein] (PMID 32151603)
- the compound inhibits the reaction [Cyclophosphamide results in decreased expression of TJP1 protein] (PMID 32151603)
- the compound inhibits the reaction [Cyclophosphamide results in decreased expression of TLR2 mRNA] (PMID 32151603)
- the compound inhibits the reaction [Cyclophosphamide results in decreased expression of TLR6 mRNA] (PMID 32151603)

Compound: Levamisole (MeSH D007978)
